Reaction: H+ + NADPH + 1,2-Naphthoquinone <-> NADP+ + Naphthalene-1,2-diol (SABIO-RK)
MetaNetX Reaction: MNXR130108

Homo sapiens: With NAD(+) or NADP(+) as acceptor (EC 1.1.1), CBR4 (Q8N4T8). Source: Human carbonyl reductase 4 is a mitochondrial NADPH-dependent quinone reductase (PMID 19000905).
  1,2-Naphthoquinone + H+ + NADPH => NADP+ + Naphthalene-1,2-diol; tissue liver; recombinant; pH 7.4, 25 °C; kcat/Km(1,2-Naphthoquinone) 7e+04 M^-1 s^-1, Km(1,2-Naphthoquinone) 3e-06 M, kcat 0.21 s^-1, concentration(NADPH) 0.0001 M
Homo sapiens: alcohol dehydrogenase (NADP+) (EC 1.1.1.2).
  1,2-Naphthoquinone + H+ + NADPH => Naphthalene-1,2-diol + NADP+; rate law Michaelis-Menten; recombinant; pH 7, 25 °C; concentration(NADPH) 0.0002 M, Km(1,2-Naphthoquinone) 0.000102 ± 1e-05 M, kcat 7.25 ± 0.45 s^-1, kcat/Km(1,2-Naphthoquinone) 7e+04 M^-1 s^-1
  1,2-Naphthoquinone + NADPH + H+ => Naphthalene-1,2-diol + NADP+; rate law Michaelis-Menten; recombinant; pH 7, 25 °C; kcat 14.68 ± 0.7 s^-1, Km(1,2-Naphthoquinone) 0.000144 ± 1.7e-05 M, concentration(NADPH) 0.0002 M, kcat/Km(1,2-Naphthoquinone) 1.033e+05 M^-1 s^-1
Homo sapiens: NADPH:quinone reductase (EC 1.6.5.5), CRYZ (Q08257). Source: Three-dimensional structure and enzymatic function of proapoptotic human p53-inducible quinone oxidoreductase PIG3 (PMID 19349281).
  NADPH + 1,2-Naphthoquinone + H+ => Naphthalene-1,2-diol + NADP+
  NADPH + H+ + 1,2-Naphthoquinone => NADP+ + Naphthalene-1,2-diol
  values for wildtype, 25.0 °C: Km(1,2-Naphthoquinone) 0.000215 M, kcat(1,2-Naphthoquinone) 0.2617 s^-1, kcat/Km(1,2-Naphthoquinone) 1217 M^-1 s^-1
  values for mutant Y51F, 25.0 °C: Km(1,2-Naphthoquinone) 0.00015 M, kcat(1,2-Naphthoquinone) 3.2 s^-1, kcat/Km(1,2-Naphthoquinone) 2.117e+04 M^-1 s^-1
  values for mutant Y59F, 25.0 °C: Km(1,2-Naphthoquinone) 1.1e-05 M, kcat(1,2-Naphthoquinone) 1.717 s^-1, kcat/Km(1,2-Naphthoquinone) 1.583e+05 M^-1 s^-1
  values for mutant Y59A, 25.0 °C: Km(1,2-Naphthoquinone) 2.6e-05 M, kcat(1,2-Naphthoquinone) 4.067 s^-1, kcat/Km(1,2-Naphthoquinone) 1.543e+05 M^-1 s^-1
Homo sapiens: NADPH:quinone reductase (EC 1.6.5.5), TP53I3 (Q53FA7). Source: Three-dimensional structure and enzymatic function of proapoptotic human p53-inducible quinone oxidoreductase PIG3 (PMID 19349281).
  H+ + 1,2-Naphthoquinone + NADPH => NADP+ + Naphthalene-1,2-diol; recombinant; 25 °C; Km(1,2-Naphthoquinone) 0.000215 ± 3e-06 M, concentration(NADPH) 0.00015 M, kcat/Km(1,2-Naphthoquinone) 1217 ± 216.7 M^-1 s^-1, kcat 0.2617 ± 0.02667 s^-1
  H+ + NADPH + 1,2-Naphthoquinone => Naphthalene-1,2-diol + NADP+
  1,2-Naphthoquinone + H+ + NADPH => NADP+ + Naphthalene-1,2-diol
  NADPH + 1,2-Naphthoquinone + H+ => Naphthalene-1,2-diol + NADP+